chromobox protein 6
KEGG ortholog K11453
Symbol: CBX6

Pathways
* Polycomb repressive complex (map03083)

Functional classification
* KEGG Orthology (KO) > Brite Hierarchies > Protein families: genetic information processing > Chromosome and associated proteins
* Chromosome and associated proteins > Eukaryotic type > Histone modification proteins > Polycomb group proteins > PRC1 (polycomb repressive complex 1)

Genes in model organisms
* Homo sapiens (human): CBX6
* Mus musculus (house mouse): Cbx6
* Rattus norvegicus (rat): Cbx6
* Danio rerio (zebrafish): cbx6b, cbx6a

References
* Vandamme J et al. Interaction proteomics analysis of polycomb proteins defines distinct PRC1 complexes in mammalian cells. Mol Cell Proteomics 10:M110.002642 (2011) PMID:21282530
